AMP biosynthesis via de novo pathway in Leifsonia xyli subsp. xyli (strain CTCB07)

Class: Purine metabolism

Sub-pathway: AMP from IMP
Step 1 of 2: Adenylosuccinate synthetase, gene purA (Lxx23290), UniProt Q6ACB0, EC 6.3.4.4
  IMP + L-aspartate + GTP = N(6)-(1,2-dicarboxyethyl)-AMP + GDP + phosphate + 2 H(+) [RHEA:15753]
  Cofactors: Mg(2+)
  Location: Cytoplasm
  Evidence for the pathway: by sequence model
